Pathway figure: Metabolic map of arginine and proline metabolism pathway
Paper: Differences in metabolic profiles between bicuspid and tricuspid aortic stenosis in the setting of transcatheter aortic valve replacement. Tian-Yuan Xiong, et al. BMC Cardiovasc Disord. 2020;20:229. PMC7236099, F2

Caption: The metabolic map of arginine and proline metabolism pathway. Letter T indicated the elevated metabolites in TAV patients before TAVR compared with BAV; letter P indicated the elevated metabolites in TAV patients post-TAVR compared with BAV
